Pathway figure: Alternative Splicing: A New Cause and Potential Therapeutic Target in Autoimmune Disease
Paper: Alternative Splicing: A New Cause and Potential Therapeutic Target in Autoimmune Disease. Pingping Ren, et al. Front Immunol. 2021;12:713540. PMC8416054, F2
Automatic matches of the figure's words to Homo sapiens gene names (unchecked): PDC, TLR9, TLR7, MYD88, IRF5, IRF7, IRAK1, ITGAM, TNFAIP3, FCGR2A, CD80, LILRA2, CD40, BLK, PTPN22, RASGRP3, LYN, CD72, TNF, CSK, STAT4, RASGRP1, CTLA4
Automatic matches of the figure's words to Mus musculus gene names (unchecked): Pdc, Fcr, Tlr9, Tlr7, Myd88, Irf5, Irf7, Irak1, Itgam, Tnfaip3, Ifna, Cd80, Cd40, Blk, Ptpn22, Rasgrp3, Lyn, Cd72, Tnf, Csk, Stat4, Rasgrp1, Ctla4

Caption: Systemic lupus erythematosus (SLE) genetics and pathogenesis. Schematic picture of SLE immunopathogenesis and alternative splicing involved in signaling pathways-related genes. (A) Source of autoantigens initiating innate and adaptive responses in SLE include viruses, apoptotic material, and neutrophil extracellular trap (NET) formation. (B) pDC activation, antigen presentation, and IFN-α secretion. (C) IFN-α signaling pathway stimulates T- and B-cell activation, which leads to autoantibody and proinflammatory cytokine production and eventual local tissue injury. Straight arrows represent stimulation and curved arrows represent target process activation or production. SLE-related susceptibility genes are indicated in immune signaling steps. Genes with * undergo alternative splicing.
